Pathway figure: Notch signalling promotes vascular remodelling in HAPH through complex regulatory networks
Paper: Cellular Signalling Networks in High Altitude Pulmonary Hypertension: From Canonical Pathways to Emerging Targets. Sheng Ding, et al. Cell Prolif. 2026 Apr;59(4). PMC13052123, F6
Candidate Homo sapiens genes, from OCR of the figure and alias matching: ADAM10, NOTCH3, NOTCH4, ADAM17, NOTCH1, NOTCH2, HEY, MYC, CCND1

Caption: Notch signalling promotes vascular remodelling in HAPH through complex regulatory networks. The Notch pathway is activated in HAPH by hypoxia and regulatory axes such as HES, HEY, MYC and CCND1. Notch3 and Notch4 overexpression enhances PASMC proliferation via distinct mechanisms; this results in medial thickening and increased pulmonary vascular resistance. Targeted inhibition of Notch signalling presents a promising strategy for mitigating HAPH progression
